Integrated transcriptomic and transgenic analyses reveal potential mechanisms of poplar resistance to Alternaria alternata infection
Integrated transcriptomic and transgenic analyses reveal potential mechanisms of poplar resistance to Alternaria alternata infection. Ying Huang, et al. BMC Plant Biol. 2022;22:413. PMC9404672, F3

Expression patterns of genes related to the phenylpropane biosynthetic pathway during A. alternata infection. A The synthesis of lignin. B The synthesis of anthocyanin. The log2 fold change was colored using Cluster 3.0 (red for upregulated, green for downregulated), each horizontal row represents a DEG with its gene ID, and the vertical columns represent 2, 3, and 4 DPI from left to right
